Pathway figure: Wnt/Beta-catenin signaling pathway in OA
Paper: The gut-bone-cartilage triad: Microbial regulation of the Wnt/β-catenin signaling pathway in osteoarthritis joint remodeling (Review). Ruipu Zhang, et al. Mol Med Rep. 2026 Jan;33(1). PMC12606565, F2

Caption: Wnt/β-catenin signaling pathway in OA. The dual role of the Wnt/β-catenin signaling pathway in OA exerts both protective and pathological effects. This figure was generated by Figdraw (www.figdraw.com; ID no. YTOSUdf022). HDAC, histone deacetylases; OA, osteoarthritis; SCFAs, short chain fatty acids
